A biochemical reaction

[Equation]
Tetrahydrofolate + NAD+ <=> Dihydrofolate + NADH + H+

[Compounds]
  NAD+ (C00003, C21H28N7O14P2)
  NADH (C00004, C21H29N7O14P2)
  H+ (C00080, H)
  Tetrahydrofolate (C00101, C19H23N7O6)
  Dihydrofolate (C00415, C19H21N7O6)

[Substrate-product pairs]
  NAD+ / NADH (RC00001)
  Tetrahydrofolate / Dihydrofolate (RC00109)

[Pathways]
  One carbon pool by folate (map00670)
  Folate biosynthesis (map00790)
  Metabolic pathways (map01100)
  Biosynthesis of cofactors (map01240)

[Modules]
  Tetrahydrofolate biosynthesis, GTP => THF (M00126)
  Tetrahydrofolate biosynthesis, mediated by ribA and trpF, GTP => THF (M00840)
  Tetrahydrofolate biosynthesis, mediated by PTPS, GTP => THF (M00841)

This reaction is 5,6,7,8-tetrahydrofolate:NAD+ oxidoreductase.
KEGG reaction R00936

[Enzymes]
  dihydrofolate reductase (EC 1.5.1.3)

[Orthologs]
  dihydrofolate reductase (DHFR, folA, K00287): human DHFR, DHFR2; budding yeast DFR1; E. coli folA
  dihydromonapterin reductase / dihydrofolate reductase (folM, K13938): E. coli folM
  dihydrofolate reductase / thymidylate synthase (DHFR-TS, K13998): Arabidopsis THY-1, AT2G21550, THY-2
  dihydrofolate reductase (trimethoprim resistance protein) (dfrA1, dhfr, K18589)
  dihydrofolate reductase (trimethoprim resistance protein) (dfrA12, dhfr, K18590)
  dihydrofolate reductase (trimethoprim resistance protein) (dfrD, dhfr, K18591)
  dihydrofolate reductase (trimethoprim resistance protein) (dfrA10, dfr10, K19643)
  dihydrofolate reductase (trimethoprim resistance protein) (dfrA19, dfrA18, K19644)
  dihydrofolate reductase (trimethoprim resistance protein) (dfrB, dfr2, K19645)

[Comment]
  NADPH (see R00939)
